Pathway figure: A2A adenosine receptors-triggered signal transduction cascade in cancer cells
Paper: Inhibition of A2A Adenosine Receptor Signaling in Cancer Cells Proliferation by the Novel Antagonist TP455. Stefania Gessi, et al. Front Pharmacol. 2017;8:888. PMC5716981, F9
Possible Homo sapiens genes, matched automatically to the figure's text: MAPK8, PLCB4, PLCD1, AKT1, MAPK10, MAPK1, PLCG1, PLCZ1, AKT2, MAPK3, AKT3, PLCB3, PLCG2, MAPK9, PLCB1, PLCB2, PLCE1, PLCD4, PLCD3

Caption: A2A adenosine receptors-triggered signal transduction cascade in cancer cells. CGS21680 agonist by activating A2AARs increases cell proliferation through a pathway dependent on PLC, PKCδ, pERK1/2, pJNK, and pAKT signaling. This effect is potently antagonized by the newly synthesized derivative TP455.
